Pathway: GMP biosynthesis via salvage pathway
Organism: Vibrio cholerae serotype O1 (strain ATCC 39315 / El Tor Inaba N16961)

Class: Purine metabolism

Sub-pathway: GMP from guanine
Step 1 of 1: Xanthine-guanine phosphoribosyltransferase, gene gpt (VC_2277), UniProt Q9KPT5, EC 2.4.2.-, 2.4.2.22
  guanine + 5-phospho-alpha-D-ribose 1-diphosphate => GMP + diphosphate [RHEA:25424]
  xanthine + 5-phospho-alpha-D-ribose 1-diphosphate => XMP + diphosphate [RHEA:10800]
  hypoxanthine + 5-phospho-alpha-D-ribose 1-diphosphate => IMP + diphosphate [RHEA:17973]
  Cofactors: Mg(2+)
  Location: Cell inner membrane; Peripheral membrane protein
  Evidence for the pathway: by sequence model
